Organism: Rattus norvegicus
Assembly: Heterotetramer

Components:
1. Grin1 (Glutamate receptor ionotropic, NMDA 1, UniProt P35439), 2 copies
2. Grin2d (Glutamate receptor ionotropic, NMDA 2D, UniProt Q62645), 2 copies

Ligands: glycine (CHEBI:15428); L-glutamic acid (L-glutamate, CHEBI:16015); N-methyl-D-aspartic acid (NMDA, CHEBI:31882); D-serine (CHEBI:16523); calcium ion (Ca2+, CHEBI:29108)
Antagonists: magnesium ion (Mg2+, CHEBI:18420); zinc ion (Zn2+, CHEBI:29105); proton (H+, CHEBI:24636)
Evidence: biological system reconstruction evidence based on paralogy evidence used in manual assertion (ECO:0005546)
References: PMID 22246434, PMID 18184566, PMID 25556790, PMID 19793963, PMID 26282925, PMID 24462099, PMID 24386575

Complex: NMDA receptor complex, GluN1-GluN2D
Complex Portal accession: CPX-288
Also called: N-methyl-D-aspartate receptor complex, GluN1-GluN2D; Glutamate NMDA receptor; GRIN1/GRIN2D; NMDA receptor complex, GluN1/2D

Voltage-gated ion channel of the ionotrophic glutamate receptor (iGluR) family that is characterised by high calcium permeability and very slow deactivation. Activated by simultaneous binding of glycine to GluN1 and L-glutamate to GluN2. Blocked by physiological concentrations of extracellular magnesium which is released by membrane depolarization. Predominantly post-synaptic receptor that mediates mostly the late/slow phase of the majority of the fast excitatory neurotransmission in the mammalian brain where it plays a key role in synaptic plasticity, synaptogenesis, excitotoxicity, memory acquisition and learning. Combinations of different receptor isoforms and their splice variants result in formation of ion channels with distinct spatiotemporal expression patterns and pharmacological and electrophysiological properties. Replacement of one or more subunits with GluN3A (Q9R1M7) or GluN3B (Q8VHN2) subunits results in relatively Ca2+-impermeable cation channels that are resistant to Mg2+.

Properties: Obligate heterotetramer formed around a central pore, with distinct domains that are arranged in parallel for all subunits. Topology of the N1/N2 units probably of 1-2-1-2 arrangement but some experiments suggest 1-1-2-2 arrangement. The GluN1 subunits occupy a proximal position, closer to the central axis of the channel pore than that of GluN2/N3 subunits. GluN1 and GluN3 bind allosteric activators glycine or D-serine and GluN2 binds allosteric activators L-glutamate or NMDA at the extracellular ligand-binding domain formed by the N1-N2/N3 heterodimers. NMDA mimicks the action of glutamate, specifically binds to GluN2 subunits and regulates the NMDA-type iGlu receptors only. Polyamines act as allosteric modulators by binding to the extracellular n-terminal domain (NTD). Zn2+ acts as an allosteric inhibitor by binding to the bilobed cleft of the NTD. H+ also acts as an allosteric inhibitor but its binding site remains uncertain. Mg2+ binds the "GluN2 S/L site" of the transmembrane domain.

Gene Ontology: N-methyl-D-aspartate selective glutamate receptor activity (GO:0004972); postsynaptic membrane (GO:0045211); extracellular-glutamate-gated ion channel activity (GO:0005234); voltage-gated cation channel activity (GO:0022843); glycine binding (GO:0016594); glutamate binding (GO:0016595); calcium ion binding (GO:0005509); ionotropic glutamate receptor signaling pathway (GO:0035235); regulation of neuronal synaptic plasticity (GO:0048168); positive regulation of synaptic transmission, glutamatergic (GO:0051968); cation transmembrane transport (GO:0098655); regulation of cation transmembrane transport (GO:1904062); positive regulation of excitatory postsynaptic membrane potential (GO:2000463); N-methyl-D-aspartate selective glutamate receptor complex (GO:0017146); zinc ion binding (GO:0008270); proton binding (GO:1901691); magnesium ion binding (GO:0000287); plasma membrane (GO:0005886)